A lipid-related gene of Arabidopsis thaliana (LIPID MAPS Proteome Database).

EC Number: 2.3.1.75
Catalytic Activity: Acyl-CoA + a long-chain alcohol = CoA + a long-chain ester.
Function: Catalyzes the final step in the synthesis of long-chain linear esters (waxes). {ECO:0000250}.
Similarity: Belongs to the wax synthase family. {ECO:0000305}.
Subcellular Location: Membrane {ECO:0000305}; Multi-pass membrane protein {ECO:0000305}.
BioCyc pathways: cuticular wax biosynthesis; wax esters biosynthesis I
GO function: long-chain-alcohol O-fatty-acyltransferase activity (IEA)
GO process: lipid metabolic process (IEA)
GO component: integral component of membrane (IEA)
Domains: Wax synthase

This is AT1G34520, MBOAT (membrane bound O-acyl transferase) family protein (Arabidopsis thaliana).